ATN1 (Homo sapiens): relations recorded in PhosphoSitePlus

ATN1 has its phosphorylation controlled by MAPK10 [PMID 12812981, 20363803, 21712546, 21983960, 22115753, 22617229 and 4 more]; MAPK8 [PMID 12812981, 20363803, 21712546, 21983960, 22115753, 22617229 and 4 more].